TPGS2: pathway-derived functional interactions
Reactome functional interaction network. Organism: Homo sapiens.

- TPGS2 is functionally linked, without direction, to [same complex] LRRC49, NICN1, TPGS1, TTLL1.